Automatic matches of the figure's words to Homo sapiens gene names (unchecked): EGFR, LRP6, LRP5, GRB2, GSK3B, APC, CTNNB1

Caption: Aberrancies of the Wnt/β-catenin and RAS-ERK pathways and their cooperation in the tumorigenesis. Aberrant activations of the Wnt/β-catenin and RAS-ERK pathways caused by various mutations occur in various human cancers as described. When aberrancies of the two pathways occur together by mutations, such as APC and KRAS, they cooperate in the tumorigenesis and that results in the enhancements of the tumorigenesis at different stages of CRC (colorectal cancer), including initiation, progression, and metastasis, involving CSC (cancer stem cell) activation. Red star, gain-of-function mutation; Blue star, loss-of-function mutation
Paper: Interaction between Wnt/β-catenin and RAS-ERK pathways and an anti-cancer strategy via degradations of β-catenin and RAS by targeting the Wnt/β-catenin pathway. Woo-Jeong Jeong, et al. NPJ Precis Oncol. 2018;2:5. PMC5871897, F3
Pathway figure: Aberrancies of the Wnt/Beta-catenin and RAS-ERK pathways and their cooperation in the tumorigenesis
